A KEGG ortholog group

[Functional classification]
* KEGG Orthology (KO) > Brite Hierarchies > Protein families: genetic information processing > Membrane trafficking
* KEGG Orthology (KO) > Brite Hierarchies > Protein families: signaling and cellular processes > Domain-containing proteins not elsewhere classified
* Membrane trafficking > Protein recycling > Others > Others
* Domain-containing proteins not elsewhere classified > Phox homology (PX) domain-containing proteins > Sorting nexins

The ortholog described above: sorting nexin-27
KEGG ortholog K17936
Symbol: SNX27

[Genes in model organisms]
* Homo sapiens (human): SNX27
* Mus musculus (house mouse): Snx27
* Drosophila melanogaster (fruit fly): Snx27
* Caenorhabditis elegans (nematode): snx-27
* Rattus norvegicus (rat): Snx27
* Danio rerio (zebrafish): snx27b, snx27a

[Cross-references]
* TC: 9.A.3.1.1

[References]
* Rincon E et al. Proteomics identification of sorting nexin 27 as a diacylglycerol kinase zeta-associated protein: new diacylglycerol kinase roles in endocytic recycling. Mol Cell Proteomics 6:1073-87 (2007) doi:10.1074/mcp.M700047-MCP200
